yueK
Bacillus subtilis 168, DBTBS 4.1

Genes
Genes Synonyms Direction Genome position Function COG ID
yueK pncB - 3259403..3260875 COG1488H

Operon evidence: Genome analysis
Reference: Oudega B, et al. (1997), Genbank Z93932

Promoters

No Data

Terminator

Terminator sequence Absolute position Position from stop codon Free energy [kcal/mol] Downstream of
AAAAACTGGCCTTTCATTCGCGAAGGGCCAGTTTTCTTTATGTATA
     >>>>>>>>>>      <<<<<<<<<<
3259370..3259395
8..33
-19.5
yueK
